A lipid-related gene of Danio rerio (LIPID MAPS Proteome Database).

GO function: DNA binding (IEA); sequence-specific DNA binding transcription factor activity (IEA); steroid hormone receptor activity (IEA)
GO process: transcription, DNA-templated (IEA)
GO component: nucleus (IEA)
Domains: Nuclear hormone receptor, ligand-binding; Nuclear hormone receptor, ligand-binding, core; Steroid hormone receptor

Name of this entry: nr0b2a, nuclear receptor subfamily 0, group B, member 2a (Danio rerio).